L-tryptophan degradation via kynurenine pathway in Maricaulis maris (strain MCS10) (Caulobacter maris)

Class: Amino-acid degradation

Sub-pathway: L-kynurenine from L-tryptophan
Step 2 of 2: Kynurenine formamidase, gene kynB (Mmar10_1470), UniProt Q0APM5, EC 3.5.1.9
  N-formyl-L-kynurenine + H2O = L-kynurenine + formate + H(+) [RHEA:13009]
  Cofactors: Zn(2+)
  Evidence for the pathway: by sequence model
